Pathway figure: Integrin AvB6 mediates epithelial-mesenchymal transition in human bronchial epithelial cells induced by lipopolysaccharides of Pseudomonas aeruginosa via TGFB1-Smad2/3 signaling pathway
Paper: Integrin αvβ6 mediates epithelial-mesenchymal transition in human bronchial epithelial cells induced by lipopolysaccharides of Pseudomonas aeruginosa via TGF-β1-Smad2/3 signaling pathway. Weiming Liu, et al. Folia Microbiol (Praha). 2020;65(2):329-338. PMC7048708, F6
Automatic matches of the figure's words to Homo sapiens gene names (unchecked): TGFB1, SMAD2, SMAD3, ITK, SLC22A3

Caption: Summary. Integrin αvβ6 could regulate EMT in BEAS-2B cells induced by P. aeruginosa’s LPS via activation of TGF-β1-Smad2/3 signaling pathway. Compared with globally blocking TGF-β1, integrin αvβ6 blocking might be a more promising option to prevent airway remodeling induced by P. aeruginosa
